Reaction: 2-Dehydropantoate + KPR <-> Enzyme-ligand complex (SABIO-RK)

Escherichia coli: enzyme, panE (P0A9J4). Source: Crystal structure of Escherichia coli ketopantoate reductase in a ternary complex with NADP+ and pantoate bound: substrate recognition, conformational change, and cooperativity (PMID 17229734).
  - 2-Dehydropantoate + KPR => Enzyme-ligand complex; Kd(2-Dehydropantoate) 0.0067 ± 0.0001 M
  - KPR + 2-Dehydropantoate => Enzyme-ligand complex
  - 2-Dehydropantoate + KPR => Enzyme-ligand complex